beta-Naphthoflavone
Xenopus laevis, Comparative Toxicogenomics Database, MeSH D019324

Beta-Naphthoflavone results in increased expression of mRNA:
- CYP1A1.S, CYP3A5.L, SULT1C4.S, UGT1A1.L, UGT1A6.S (PMID 39039701)

Beta-Naphthoflavone results in increased activity of protein:
- CYP1A1 (PMID 9535735)

Beta-Naphthoflavone results in decreased expression of mRNA:
- CYP2B6.L (PMID 39039701)
